Organism: Lactobacillaceae
Source: RegPrecise 3
Regulator type: Transcription factor
Regulation mode: activator
Genomes: Lactobacillus plantarum WCFS1 (4 genes); Lactobacillus casei ATCC 334 (4 genes); Lactobacillus salivarius subsp. salivarius UCC118 (3 genes); Lactobacillus rhamnosus GG (4 genes)
Most common sites: TGTGGCACAGTTTCCTGTGCCACG, TTTGGCACAGACAACTGTGCCAAA, TTTGACACTGACAACTGTGCCAAA, TTTGGCACAACTAACTGTGCCAAA

Regulated gene orthologs, most conserved first:
- mtlA (PTS system, mannitol-specific IIB component (EC 2.7.1.69) / PTS system, mannitol-specific IIC component (EC 2.7.1.69)): 4 of 4 genomes (lp_0230, LSEI_2888, LSL_1620, LGG_02912)
- mtlF (PTS system, mannitol-specific IIA component (EC 2.7.1.69)): 4 of 4 genomes (lp_0232, LSEI_2886, LSL_1619, LGG_02910)
- mtlD (Mannitol-1-phosphate 5-dehydrogenase (EC 1.1.1.17)): 4 of 4 genomes (lp_0233, LSEI_2885, LSL_1618, LGG_02909)
- mtlR (Mannitol utilization transcription activator MtlR, BglG family): 3 of 4 genomes (lp_0231, LSEI_2887, LGG_02911)

Regulog: MtlR - Lactobacillaceae
Biological process: Mannitol utilization
Effector: HPr, phosphocarrier protein; MtlA, mannitol-specific enzyme IICB PTS component
Regulator family: BglG
